Metabolic pathways (part 10 of 19)
Source: KEGG, through Pathway Commons. Organism: Homo sapiens.
The pairs below are inferred automatically from reactions and complexes. Any citations are for those, not for the pair itself.

Network:
- xylitol is consumed under control of DCXR [PMID 6821187, 11882650].
- nicotinamide is consumed under control of CD38; NNMT [PMID 1711890, 8182091, 8575745, 17641676, 24717514].
- Each of N-methylputrescine, cadaverine, 1-methylpyrrolinium, 5-aminopentanal is consumed under control of AOC3.
- 5alpha-cholest-7-en-3beta-ol is consumed under control of DHCR24; EBP [PMID 11111101]; SC5D [PMID 10344195, 10786622, 12189593, 12812989, 14404284, 26114596].
- 2'-deoxyguanosine is consumed under control of DGUOK [PMID 2845866, 6295492, 8692979, 11427893]; NT5C, NT5C1A, NT5C1B, NT5C2, NT5C3A, NT5E, NT5M, TYMP; PNP [PMID 1384322, 2104852, 3029074, 6087295, 6771276, 9305963 and 1 more].
- Each of 2,5-dihydroxybenzoic acid, N-methyl-6-pyridone-3-carboxamide, N-methyl-4-pyridone-3-carboxamide, 2,5-dihydroxybenzaldehyde is consumed under control of AOX1.
- L-isoleucine is consumed under control of BCAT2 [PMID 6933702, 9165094]; IL4I1.
- L-asparagine is consumed under control of ASNS, ASPG.
- UDP-alpha-D-glucuronic acid is consumed under control of B3GAT2, CHPF2, EXT1, UGT1A1, UGT1A10, UGT1A3, UGT1A4, UGT1A5, UGT1A6, UGT1A7, UGT1A8, UGT1A9, UGT2A1, UGT2A2, UGT2A3, UGT2B10, UGT2B11, UGT2B15, UGT2B17, UGT2B28, UGT2B4, UGT2B7, UXS1.
- IMP is consumed under control of HPRT1, IMPDH1, IMPDH2, NT5C.
- L-proline is consumed under control of P4HA1, P4HA2 [PMID 2543975, 3034602, 12714038]; P4HA3, PYCR3; PRODH [PMID 10192398].
- L-glutamic 5-semialdehyde is consumed under control of OAT [PMID 9514741].
- CDP is consumed under control of DOLK, RFK, RRM1.
- 6-lactoyl-5,6,7,8-tetrahydropterin is consumed under control of SPR [PMID 8304110].
- 17alpha-hydroxyprogesterone is consumed under control of CYP21A2 [PMID 1864962, 3038528, 3487786, 16541276, 18381579, 18381580 and 1 more].
- 2'-deoxyadenosine is consumed under control of ADA [PMID 2166947, 2783588, 3182793, 6947796, 12381379, 15016824]; NT5C.
- estrone is consumed under control of CYP3A43 [PMID 10337002, 12038704]; HSD17B6.
- myo-inositol is consumed under control of CDIPT [PMID 2425833, 8110188, 9407135]; IMPA2.
- 5beta-cholestane-3alpha,7alpha,12alpha,26-tetrol is consumed under control of CYP27A1 [PMID 1708392, 9210654, 9660774].
- 1-phosphatidyl-1D-myo-inositol 3-phosphate is consumed under control of INPP4B, MTM1, PIK3C3.
- N-phosphocreatine is consumed under control of CKMT2.
- beta-D-Gal-(1->3)-beta-D-GlcNAc-(1->3)-beta-D-Gal-(1->4)-beta-D-Glc-(1<->1')-Cer is consumed under control of FUT1, ST3GAL3, ST3GAL4; FUT2 [PMID 804484].
- L-phenylalanine is consumed under control of IL4I1, TAT; PAH [PMID 9450897, 10727395].
- 5'-deoxyadenosine is consumed under control of CPOX.
- carboxyacetyl-[acyl-carrier protein] is consumed under control of FASN [PMID 11756679, 15507492]; OXSM.
- all-trans-retinol is consumed under control of ADH1A, ADH1C, ADH4 [PMID 1889753, 2935875, 3013304, 9228021, 9677409, 10329026 and 2 more]; ADH1B, ADH5, ADH6, ADH7, DHRS3, DHRS4, DHRS4L2; DHRS9 [PMID 1889753, 2935875, 3013304, 9228021, 9677409, 10329026 and 3 more]; RDH11 [PMID 1503811, 12226107, 12372410, 12435598, 15258582, 15322982]; SDR16C5 [PMID 1889753, 2935875, 3013304, 9228021, 9677409, 10329026 and 4 more].
- guanosine 5'-monophosphate is consumed under control of APRT, GMPS, GUK1, HPRT1, NT5C.
- testosterone is consumed under control of HSD17B3, HSD17B6.
- cytidine 5'-monophosphate is consumed under control of ST3GAL1, ST3GAL5, ST6GAL1, ST6GALNAC1, ST6GALNAC3, ST6GALNAC4, ST6GALNAC5, ST6GALNAC6, ST8SIA1, ST8SIA5.
- D-ribulose 5-phosphate is consumed under control of PGD, RPIA.
- hypoxanthine is consumed under control of HPRT1 [PMID 1282899, 2738157, 3008106, 6093778, 6300847, 6853490 and 3 more]; PNP [PMID 6087295, 9305963, 14706628]; XDH [PMID 2610112, 7929072, 8670112, 17301077, 18538891, 18538892 and 1 more].
- (2S)-2-hydroxy monocarboxylic acid is consumed under control of CHPF2, CHSY1.
- cystine is consumed under control of CHSY1.
- Each of D-glyceraldehyde, sedoheptulose 1,7-bisphosphate is consumed under control of ALDOC.
- GlcA-GlcNAc-GlcA-Gal-Gal-Xyl-Ser (heparan chain) is consumed under control of EXT1, EXTL1.
- 3-hydroxy-L-kynurenine is consumed under control of KMO; KYNU [PMID 9180257].
- porphobilinogen is consumed under control of ALAD, HMBS.
- L-xylulose is consumed under control of DCXR [PMID 4392213, 6821187, 8722620, 11882650, 15103634, 22042873].
- myo-inositol hexakisphosphate is consumed under control of IPPK.
- 2-trans,6-trans-farnesyl diphosphate is consumed under control of FDFT1, GGPS1.
- Each of tetrahydropteroyltri-L-glutamic acid, 5-methyltetrahydropteroyltri-L-glutamic acid is consumed under control of BHMT.
- agmatine is consumed under control of AGMAT, AZIN2.
- 4-(2-aminophenyl)-2,4-dioxobutanoic acid is consumed under control of KYAT1.
- 1-(alk-1-enyl)-2-acyl-sn-glycero-3-phosphoethanolamine is consumed under control of CEPT1, CHPT1, JMJD7-PLA2G4B, LPCAT4, PLA2G10, PLA2G12A, PLA2G12B, PLA2G1B, PLA2G2A, PLA2G2C, PLA2G2D, PLA2G2E, PLA2G2F, PLA2G3, PLA2G4A, PLA2G4B, PLA2G4E, PLA2G5, PLA2G6, PLB1, SELENOI.
- L-cystathionine is consumed under control of CBS; CTH [PMID 10212249, 10727430, 15189131, 19261609].
- glycolic acid is consumed under control of GRHPR, HAO2.
- hydrogen donor is consumed under control of ACOX2, AKR1D1, CYP17A1, CYP21A2, DEGS1, SCLY, SDHA.
- 7alpha-hydroxycholesterol is consumed under control of CYP7A1; HSD3B7 [PMID 11067870, 12679481].
- reduced ferredoxin is consumed under control of CYP11B1, DLD, DLST, MTHFR, OGDH, OGDHL, PDHB.
- L-gamma-glutamyl-L-cysteine is consumed under control of GCLM, GSS.
- Each of phosphatidylglycerol, cardiolipin is consumed under control of CRLS1.
- 1-phosphatidyl-1D-myo-inositol 4-phosphate is consumed under control of INPP5B, PI4KB; PIK3C2G [PMID 7624799, 9113989, 9247130, 9286278, 9514948, 9516481 and 10 more]; PIP5K1B [PMID 9211928, 9535851, 12422219, 15459103, 15464023, 16707488 and 9 more]; SYNJ2 [PMID 10224048, 11084340, 15080793, 18093523].
- hydrogencarbonate is consumed under control of ACACA [PMID 7732023, 9099716, 10677481, 16854592, 17223360, 18455495 and 6 more]; CAD [PMID 19472, 4684686, 8619816]; MCCC2 [PMID 7059658, 7356336, 11170888, 11181649, 11406611, 16023992]; PCCA [PMID 3460076, 8188292, 8434582]; PC [PMID 4826475, 6548474, 9585002, 9597748, 10229653, 12437512 and 4 more].
- 5-aminolevulinic acid is consumed under control of ALAD [PMID 8687997, 30025905]; ALAS1, ALAS2.
- GDP is consumed under control of GUK1, NME5.
- O-phosphoethanolamine is consumed under control of CEPT1, CHKA, CHPT1, SELENOI, SGPL1.
- L-cysteine is consumed under control of ANPEP, GCLM, LAP3, PPCS; GOT2 [PMID 754189, 15189131].
- cytidine is consumed under control of CDA [PMID 7923172, 8001985, 8422236, 14744791, 15087440, 15689149]; UCK1 [PMID 195585, 11306702, 12199906, 14609716, 15130468].
- uracil is consumed under control of DPYD [PMID 1512248, 8083224, 8221682, 14705962]; UPP2 [PMID 6087295, 7488099, 9305963, 11278417, 12084455, 12849978].
- L-homocysteine is consumed under control of BHMT [PMID 9281325]; CBS; MTR [PMID 8968736, 9013615].
- hydroquinone is consumed under control of DHODH, PON1, PRODH, PYCR3, SDHA.
- inosine is consumed under control of ADA, NT5C; PNP [PMID 114517, 1384322, 2104852, 3029074, 6087295, 6771276 and 2 more].
- dUMP is consumed under control of TYMS.
- dUTP is consumed under control of DUT [PMID 8631816, 9070952, 12799180]; ITPA, UCK1.
- cortisol is consumed under control of HSD11B2 [PMID 1885595, 2889032, 7859916, 11673786, 15466942, 17515840 and 3 more].
- UDP is consumed under control of A4GALT, ALG13, ALG14, ALG5, B3GALNT1, B3GALT4, B3GALT5, B3GNT6, B4GALNT1, B4GALT3, B4GALT6, CHPF2, CHSY1, CSGALNACT2, DPM2, EXT1, EXTL1, GALC, GALNT4, GCNT1, GLB1, MGAT1, MGAT2, MGAT3, MGAT4B, MGAT4C, MGAT5, PIGA, PIGC, PIGH, PIGP, PIGQ, PIGY, UGCG, UGT1A1, UGT1A10, UGT1A3, UGT1A4, UGT1A5, UGT1A6, UGT1A7, UGT1A8, UGT1A9, UGT2A1, UGT2A2, UGT2A3, UGT2B10, UGT2B11, UGT2B15, UGT2B17, UGT2B28, UGT2B4, UGT2B7, UGT8.
- alpha-D-glucose 6-phosphate is consumed under control of ADPGK, G6PC1, G6PC2, GCK, GPI, HK1, HK2, HK3, HKDC1, PGM1, PGM2.
- carbamoyl phosphate is consumed under control of OTC.
- CTP is consumed under control of CDS1, CMAS, DOLK, PCYT1A, PCYT2, POLR3K, PPCS, RFK.
- Each of glycocholic acid, taurocholic acid is consumed under control of BAAT.
- N-acetylserotonin is consumed under control of AANAT; ASMT [PMID 7989373, 8397829, 20688166].
- 5'-adenylyl sulfate is consumed under control of BPNT1, PAPSS2.
- 2'-deoxyadenosine 5'-monophosphate is consumed under control of NT5C.
- lactose is consumed under control of GLB1 [PMID 39554, 1755850, 1794986, 1953646, 2111707, 3143362 and 6 more]; LCT [PMID 3897250, 5774109, 6786877, 7487100, 8951031, 12692040 and 4 more].
- beta-D-glucose 6-phosphate is consumed under control of G6PD, GPI, H6PD.
- thymidine is consumed under control of TK1 [PMID 1063125, 2026611, 3335503, 3372530, 8340387, 15733844]; TK2 [PMID 1063125, 1597187, 2026611, 9342341, 9989599, 12535661].
- glycerol is consumed under control of CRLS1, MGLL; GK2 [PMID 7987308, 15845384].
- cholesta-5,7-dien-3beta-ol is consumed under control of DHCR24, SC5D; DHCR7 [PMID 9465114, 9634533, 9653161, 9683613, 14404284, 15670717 and 2 more].
- N-acetylputrescine is consumed under control of AOC2, AOC3, MAOA, MAOB, SAT2.
- 7,9-dihydro-1H-purine-2,6,8(3H)-trione is consumed under control of XDH.
- obtusifoliol is consumed under control of CYP51A1.
- 3-phospho-D-glyceric acid is consumed under control of PHGDH.
- L-gamma-glutamyl phosphate is consumed under control of ALDH18A1.
- dyspropterin is consumed under control of SPR [PMID 1883349, 10727395, 14729142].
- IDP is consumed under control of SUCLA2, SUCLG1, SUCLG2.
- 4,4-dimethyl-5alpha-cholesta-8,14,24-trien-3beta-ol is consumed under control of CYP51A1; TM7SF2 [PMID 12618959, 16784888].
- 1,2-diacyl-sn-glycerol is consumed under control of CEPT1, SELENOI [PMID 10191259, 10893425, 12216837, 12221122, 17132865]; CHPT1 [PMID 10191259, 10893425, 12216837, 12221122]; MOGAT3, PLCE1, PLPP3, PNLIPRP2, SGMS1, SGMS2.
- 1D-myo-inositol 1,4-bisphosphate is consumed under control of INPP1 [PMID 8390685]; INPP5J.
- thymine is consumed under control of DPYD [PMID 1512248, 8083224, 8221682, 14705962].
- calcitriol is consumed under control of CYP27B1.
- 7-methylguanosine 5'-phosphate(1+) is consumed under control of B4GALT3, ST6GAL1.
- 2-phospho-D-glyceric acid is consumed under control of ENO1, ENO2, ENO3.
- triglyceride is consumed under control of MOGAT3; PNLIPRP2 [PMID 1379598, 1783385, 2066663, 2318975, 2753032, 3304425 and 8 more].
- 3-dehydrosphinganine is consumed under control of KDSR, SPTLC1.
- L-tyrosine is consumed under control of GOT1, IL4I1, TH; GOT2, TAT [PMID 1973834]; TYR [PMID 5294951].
- all-trans-retinal is consumed under control of ADH1A, ADH1C, ADH4, ADH5, ADH6, ADH7, AOX1, DHRS4L2; ADH1B [PMID 17279314]; ALDH1A1 [PMID 8493914, 10559215, 18805086, 23220587]; DHRS3, DHRS4 [PMID 9705317, 11245473, 12036956, 12226107, 12680773, 18039331 and 1 more]; DHRS9 [PMID 12618084]; RDH11 [PMID 9705317, 11245473, 12036956, 12226107, 12680773, 18039331 and 4 more]; SDR16C5 [PMID 18926804].
- 7alpha-hydroxycholest-4-en-3-one is consumed under control of HSD3B7.
- oxidized ferredoxin is consumed under control of DLD, DLST, MTHFR, OGDH, OGDHL, PDHB.
- L-allysine is consumed under control of AASS; ALDH7A1 [PMID 2160277].
- D-glucitol is consumed under control of AKR1B1; SORD [PMID 2691249, 6870831, 12962626, 14401391, 14965227, 32367058].
- alpha-D-glucose is consumed under control of ADPGK [PMID 22219026, 23168256]; AGL, G6PC1, G6PC2, GANC, MGAM, SI; AKR1B1 [PMID 1420136, 2112546, 8281941, 14401390, 15272156, 18220710]; GCK [PMID 1502186, 1545870, 1570017, 1871135, 7150652, 8325892 and 8 more]; HK1 [PMID 1871135, 7150652, 7655856, 8325892, 8786021, 9493266 and 5 more]; HK2, HK3, HKDC1 [PMID 1871135, 7150652, 8325892, 8786021, 9493266, 11780755 and 3 more].
- calcidiol is consumed under control of CYP27B1 [PMID 9333115, 9486994, 9837822, 10518789, 11856765, 12855575 and 6 more]; CYP2R1.
- beta-D-galactosyl-(1->4)-beta-D-glucosyl-(1<->1)-N-acylsphingosine is consumed under control of A4GALT [PMID 10747952, 10748143, 11896312, 12888565]; B4GALNT1 [PMID 1601877, 7890749, 7961890, 11018043, 23746551, 29802621]; B4GALT6, GLB1; ST3GAL5 [PMID 9822625, 10764824, 11030748, 16934889, 23290777, 34917767 and 1 more].
- CDP-diacylglycerol is consumed under control of CDIPT [PMID 8110188, 9407135]; CDS1, PGS1; CRLS1 [PMID 16457353].
- 3'-phospho-5'-adenylyl sulfate is consumed under control of BPNT1, GAL3ST1.
- acyl-CoA is consumed under control of GPAT3 [PMID 9212163, 9461603, 15367102, 16495223, 16620771, 16704971 and 5 more]; JMJD7-PLA2G4B, PLA2G10, PLA2G12A, PLA2G12B, PLA2G1B, PLA2G2A, PLA2G2C, PLA2G2D, PLA2G2E, PLA2G2F, PLA2G3, PLA2G4A, PLA2G4B, PLA2G4E, PLA2G5, PLA2G6, PLB1; LPCAT2 [PMID 16243729, 16704971, 16864775, 17182612, 18195019, 18458083 and 1 more]; LPCAT4 [PMID 9212163, 9461603, 15367102, 15485873, 16243729, 16495223 and 14 more].
- Each of adenosine 3',5'-bismonophosphate, galactosylceramide sulfate is consumed under control of GAL3ST1.
- sucrose is consumed under control of GANC; SI [PMID 807575, 1560017, 3143729, 3800897, 3897250, 16329100 and 1 more].
- fumaric acid is consumed under control of ADSL, ASL, DHODH, SDHA.
- L-lysine is consumed under control of AASS, BTD.
- diglyceride is consumed under control of CEPT1, CHPT1, PIGF, PIGN, PIGO, SELENOI.
- L-glutamine is consumed under control of ASNS [PMID 2564390, 2886907]; CAD, GLS, GLUD2, GMPS, GNPDA2, NADSYN1, PFAS; CTPS1 [PMID 1296212, 3003500, 4762917, 4797019, 4822504, 5059882 and 1 more]; GFPT1 [PMID 1460020, 10198162, 11842094].
- dTDP is consumed under control of DTYMK, NME5.
- indol-3-ylacetaldehyde is consumed under control of ALDH3A2 [PMID 9884322, 18983992, 18983993].
- xanthosine is consumed under control of NT5C; PNP [PMID 6087295, 9305963, 12180982].
- alpha-NeuNAc-(2->3)-beta-D-Gal-(1->3)-beta-D-GalNAc-(1->4)-[alpha-NeuNAc-(2->3)]-beta-D-Gal-(1->4)-beta-D-Glc-(1<->1')-Cer is consumed under control of ST3GAL1, ST8SIA5; ST8SIA1 [PMID 8706663].
- 1D-myo-inositol 3-phosphate is consumed under control of IMPA2 [PMID 17068342]; INPP4B, ISYNA1.
- alpha-N-acetylneuraminosyl-(2->3)-[beta-D-galactosyl-(1->3)-N-acetyl-beta-D-galactosaminyl-(1->4)]-beta-D-galactosyl-(1->4)-beta-D-glucosyl-(1<->1')-N-acylsphingosine is consumed under control of B3GALT4, GLB1, ST3GAL1.
- 1D-myo-inositol 1,3,4-trisphosphate is consumed under control of INPP1, INPP5J, ITPK1.
- dopamine is consumed under control of AOC2, AOC3, DBH; COMT [PMID 11160877]; MAOA [PMID 26721607]; MAOB [PMID 26721607, 30036687].
- zymosterol is consumed under control of EBP [PMID 2422166, 9894009, 10391218, 10391219, 12133002].
- D-glucurono-6,3-lactone is consumed under control of ALDH3A2 [PMID 3779687].
- N(2)-formyl-N(1)-(5-phospho-D-ribosyl)glycinamide is consumed under control of ATIC, GART, PFAS.
- N-acetyl-D-glucosaminyldiphosphodolichol is consumed under control of ALG13, ALG14 [PMID 16100110, 23404334]; DPAGT1.
- deamido-NAD(+) is consumed under control of NADSYN1 [PMID 12547821]; NMNAT3 [PMID 12574164, 14516279].
- alpha-D-galactosyl-(1->4)-beta-D-galactosyl-(1->4)-beta-D-glucosylceramide is consumed under control of A4GALT; B3GALNT1 [PMID 9582303, 10993897, 12023287].
- SAICAR is consumed under control of ADSL, PAICS.
- anserine is consumed under control of CNDP1.
- 1-phosphatidyl-1D-myo-inositol 4,5-bisphosphate is consumed under control of INPP5B [PMID 1718960, 7721860, 7761412, 10764818, 12915445]; PIP5K1B; PLCE1 [PMID 1644792, 2167438, 7607669, 7612006, 7633416, 7789993 and 16 more]; SYNJ2 [PMID 7721860, 7761412, 9388224, 10764818, 12915445].
- Each of N(1)-(5-phospho-D-ribosyl)glycinamide, 5-phospho-beta-D-ribosylamine is consumed under control of ATIC, GART.
- (R)-noradrenaline is consumed under control of AOC2, AOC3, MAOB, PNMT; COMT [PMID 11160877]; MAOA [PMID 10647887, 18361446, 21405131].
- Each of holo-[acyl-carrier protein], Lipoyl-[acp] is consumed under control of LIPT2.
- 14-demethyllanosterol is consumed under control of FAXDC2, TM7SF2.
- D-glucosyl-N-acylsphingosine is consumed under control of B4GALT6 [PMID 11172001]; GBA1 [PMID 11933202, 12667141, 15982918]; GLB1, LCT, UGCG.
- 7,8-dihydroneopterin 3'-triphosphate is consumed under control of ALPI, PTS.
- 5-formamido-1-(5-phospho-D-ribosyl)imidazole-4-carboxamide is consumed under control of ATIC.
- 1D-myo-inositol 4-phosphate is consumed under control of IMPA2 [PMID 17068342]; INPP1.
- beta-D-mannosyldiacetylchitobiosyldiphosphodolichol is consumed under control of ALG1; ALG2 [PMID 12684507].
- 3alpha,7alpha,12alpha-trihydroxy-5beta-cholestan-26-oic acid is consumed under control of CYP27A1 [PMID 9210654, 9660774]; SLC27A5 [PMID 10479480, 10749848, 11980911].
- Each of L-arabinitol, arabinose is consumed under control of AKR1B1.
- pyridoxal 5'-phosphate is consumed under control of PDXK, PDXP.
- AICA ribonucleotide is consumed under control of ADSL, ATIC.
- Each of trans-3-Chloroallyl aldehyde, cis-3-Chloroallyl aldehyde is consumed under control of ADH5, ALDH3A2.
- 24-methylenecholesterol is consumed under control of DHCR24, DHCR7.
- (6R)-5,10-methylenetetrahydrofolic acid is consumed under control of AMT, MTHFD2L, MTHFR, SHMT1, TYMS.
- 5,6-dihydroxyindole-2-carboxylic acid is consumed under control of TYRP1.
- vanillylmandelic acid is consumed under control of COMT.
- 7-N,N-Dimethylamino-1,2,3,4,5-pentathiocyclooctane is consumed under control of MGAT3.
- 7alpha,12alpha-dihydroxy-5beta-cholestan-3-one is consumed under control of AKR1C4 [PMID 11158055, 12543708]; AKR1D1.
- 7alpha-hydroxy-5beta-cholestan-3-one is consumed under control of AKR1C4 [PMID 11158055, 12543708].
- leucomycin is consumed under control of HGSNAT.
- 1,7-dimethylxanthine is consumed under control of CYP1A2 [PMID 1302044, 15980104, 19215233]; CYP3A43, NAT1, XDH; NAT2 [PMID 19215233].
- sulfuric acid is consumed under control of PAPSS2.
- Gal-Xyl-Ser (linker glycan) is consumed under control of B3GALT6.
- 3alpha,7alpha,12alpha-trihydroxy-24-oxo-5beta-cholestan-26-oyl-CoA is consumed under control of HSD17B4; SCP2 [PMID 1703300, 10706581, 12543708].
- 3-(4-oxo-4,5-dihydro-1H-imidazol-5-yl)propanoic acid is consumed under control of AMDHD1 [PMID 15221005]; UROC1.
- 3alpha,7alpha-dihydroxy-5beta-cholest-24-enoyl-CoA is consumed under control of ACOX2 [PMID 11181649]; HSD17B4 [PMID 8902629, 16766224].
- Each of (S)-3-hydroxypalmitoyl-CoA, (S)-3-hydroxytetradecanoyl-CoA, (S)-3-hydroxylauroyl-CoA, (S)-3-hydroxyhexanoyl-CoA, (S)-3-hydroxydecanoyl-CoA, (S)-3-hydroxyoctanoyl-CoA, 5-Carboxy-2-pentenoyl-CoA is consumed under control of ECHS1.
- 3alpha,7alpha,24-trihydroxy-5beta-cholestan-26-oyl-CoA is consumed under control of HSD17B4 [PMID 8902629, 16766224].
- 5,6-dihydroxyindole is consumed under control of TYR [PMID 1429711, 3089298, 7813420, 9758418, 16965273, 17083485 and 2 more].
- alpha-linolenic acid is consumed under control of JMJD7-PLA2G4B, LPCAT4, PLA2G10, PLA2G12A, PLA2G12B, PLA2G1B, PLA2G2A, PLA2G2C, PLA2G2D, PLA2G2E, PLA2G2F, PLA2G3, PLA2G4A, PLA2G4B, PLA2G4E, PLA2G5, PLA2G6, PLAAT3, PLB1.
- N-acetylneuraminic acid 9-phosphate is consumed under control of NANP [PMID 16237198].
- Each of 3alpha,7alpha,12alpha,24-tetrahydroxy-5beta-cholestan-26-oyl-CoA, 3alpha,7alpha-dihydroxy-24-oxo-5beta-cholestan-26-oyl-CoA is consumed under control of HSD17B4.
- 5,6-dihydrothymine is consumed under control of DPYD [PMID 1512248, 8221682]; DPYS [PMID 9718352].
- folic acid is consumed under control of DHFR [PMID 2248959, 6323448].
- leukotriene F4 is consumed under control of HYAL1.
- 3alpha,7alpha,12alpha-trihydroxy-5beta-cholest-24-en-26-oyl-CoA is consumed under control of ACOX2.
- Each of alpha-Neu5Ac-(2->8)-alpha-Neu5Ac-(2->3)-beta-Gal-D-(1->3)-beta-D-GalNAc-(1->4)-[alpha-Neu5Ac-(2->8)-alpha-Neu5Ac-(2->3)]-beta-D-Gal-(1->4)-beta-D-Glc-(1<->1')-Cer, alpha-Neu5Ac-(2->8)-alpha-Neu5Ac-(2->3)-beta-Gal-(1->3)-beta-GalNAc-(1->4)-[alpha-Neu5Ac-(2->3)]-beta-Gal-(1->4)-beta-Glc-(1<->1')-Cer, alpha-Neu5Ac-(2->8)-alpha-Neu5Ac-(2->3)-beta-Gal-(1->3)-beta-GalNAc-(1->4)-beta-Gal-(1->4)-beta-Glc-(1<->1')-Cer is consumed under control of ST8SIA1, ST8SIA5.
- trans-oct-2-enoyl-CoA is consumed under control of ACADL, ACADM, ACOX1, ACOX3, MECR; ECHS1 [PMID 13295248].
- hexanoyl-CoA is consumed under control of ACAA2, ACADL, ACADM, ACADS, ACADSB, ACOX3, MECR.
- oxirane is consumed under control of AKR1B10, EPHX2.
- 3,4-dihydroxymandelic acid is consumed under control of ALDH3A1; COMT [PMID 11160877].
- 3-oxohexanoyl-CoA is consumed under control of ACAA2, ACAT1.
- Each of 3-demethylubiquinone-8, 2-Polyprenyl-3-methyl-5-hydroxy-6-methoxy-1,4-benzoquinone is consumed under control of COQ3, COQ7.
- alpha-Fuc-(1->2)-[alpha-Fuc-(1->2)-beta-Gal-(1->3)-alpha-GalNAc-(1->3)]-beta-Gal-(1->4)-beta-GlcNAc-(1->3)-beta-Gal-(1->4)-beta-Glc-(1<->1')-Cer is consumed under control of ABO [PMID 2121736, 11421346, 12198488].
- trans-tetradec-2-enoyl-CoA is consumed under control of ACADL, ACADM, ACADVL, ACOX1, ACOX3, ECHS1, MECR.
- caffeine is consumed under control of CYP1A2 [PMID 1302044, 8553685, 11145498, 11376689, 11907490, 12433797 and 12 more].
- Each of 2-hexaprenyl-6-methoxy-1,4-benzoquinone, 2-Polyprenyl-6-methoxy-1,4-benzoquinone is consumed under control of COQ5, COQ6.
- methacrylyl-CoA is consumed under control of ECHS1 [PMID 9073515, 26251176].
- Each of 3-hydroxypropanoyl-CoA, 3-hydroxypropionic acid is consumed under control of HIBCH.
- Each of Apo-[carboxylase], biotinyl-5'-AMP is consumed under control of HLCS.
- (S)-methylmalonaldehydic acid is consumed under control of ALDH6A1, EHHADH, HADH, HIBADH, HSD17B10, TUBA8.
- (5-hydroxyindol-3-yl)acetic acid is consumed under control of ALDH3A2, AOX1.
- 3-iodo-L-tyrosine is consumed under control of TPO [PMID 67547].
- 3,4-dihydroxymandelaldehyde is consumed under control of ALDH3A1 [PMID 10424772, 12616643].
- (2,3,3-trimethyl-5-oxocyclopent-3-enyl)acetyl-CoA is consumed under control of DAD1, MOGS, STT3B.
- Each of 3-oxolauroyl-CoA, 3-oxooctanoyl-CoA, 3-oxodecanoyl-CoA is consumed under control of ACAA2.
- biocytin is consumed under control of BTD [PMID 5867120, 6883721, 7509806, 7550325, 7758201, 8001986 and 8 more].
- Each of 7-dehydrodesmosterol, campesterol is consumed under control of DHCR24.
- Each of beta-D-Gal-(1->3)-beta-D-GalNAc-(1->4)-beta-D-Gal-(1->4)-beta-D-Glc-(1<->1')-Cer, beta-D-Gal-(1->3)-beta-D-GalNAc-(1->4)-[alpha-Neu5Ac-(2->8)-alpha-Neu5Ac-(2->3)]-beta-D-Gal-(1->4)-beta-D-Glc-(1<->1')-Cer is consumed under control of B3GALT4, ST3GAL1.
- cocaine is consumed under control of CES2 [PMID 7980644, 9169443, 12725862]; CES5A.
- Each of estriol, 16alpha-hydroxyestrone is consumed under control of HSD17B6.
- 3,4-dihydroxyphenylacetaldehyde is consumed under control of ALDH3A1 [PMID 2071588, 11306106].
- Each of formamidopyrimidine nucleoside triphosphate, 2,5-diamino-6-ribosylamino-4(3H)pyrimidinone 5'-triphosphate is consumed under control of GCH1.
- 5beta-cholestane-3alpha,7alpha-diol is consumed under control of AKR1C4; CYP27A1 [PMID 1708392, 2019602, 9660774, 11454857].
- alpha-Neu5Ac-(2->3)-beta-D-Gal-(1->3)-beta-D-GalNAc-(1->4)-[alpha-Neu5Ac-(2->8)-alpha-Neu5Ac-(2->3)]-beta-D-Gal-(1->4)-beta-D-Glc-(1<->1')-Cer is consumed under control of ST3GAL1, ST8SIA1; ST8SIA5 [PMID 9199191].
- alpha-D-mannosyl-beta-D-mannosyldiacetylchitobiosyldiphosphodolichol is consumed under control of ALG2.
- (4-hydroxy-3-methoxyphenyl)acetaldehyde is consumed under control of ALDH3A1 [PMID 6422947, 9732974].
- beta-D-xylose is consumed under control of B4GALT7.
- (S)-3-hydroxyisobutyryl-CoA is consumed under control of HIBCH [PMID 8824301].
- Each of alpha-D-Galp-(1->3)-[alpha-L-Fucp-(1->2)]-beta-D-Galp-(1->3)-beta-D-GlcpNAc-(1->3)-beta-D-Galp-(1->4)-beta-D-Glcp-(1->1')-Cer, alpha-D-GalNAc-(1->3)-[alpha-L-Fuc-(1->2)]-beta-D-Gal-(1->3)-beta-D-GlcNAc-(1->3)-beta-D-Gal-(1->4)-beta-D-Glc-(1->1')-Cer is consumed under control of FUT3 [PMID 1977660, 12424536, 12493760]; FUT5.
- 11-deoxycortisol is consumed under control of CYP11B1 [PMID 1594605, 1741400, 2022736, 2592361, 8506298, 8768848 and 8 more].
- Gal-Gal-Xyl-Ser (linker glycan) is consumed under control of B3GAT2.
- 5-amino-1-(5-phospho-D-ribosyl)imidazole-4-carboxylic acid is consumed under control of PAICS.
- alpha-Neu5NAc-(2->8)-alpha-Neu5NAc-(2->3)-beta-D-Gal-(1->4)-beta-D-Glc-(1<->1')-Cer is consumed under control of B4GALNT1 [PMID 1601877, 7890749, 11018043, 23746551, 29802621]; ST8SIA1; ST8SIA5 [PMID 9199191].
- 7alpha,12alpha-dihydroxycholest-4-en-3-one is consumed under control of AKR1D1 [PMID 7508385, 12543708].
- N-acetylneuraminyl-(2->8)-N-acetylneuraminyl-(2->8)-N-acetylneuraminyl-(2->3)-beta-D-galactosyl-(1->4)-beta-D-glucosyl-(1<->1')-N-acylsphingosine is consumed under control of B4GALNT1, ST8SIA1, ST8SIA5.
- beta-D-fructofuranose is consumed under control of GANC, SI.
- leukotriene D4 is consumed under control of GGT5 [PMID 6120203, 18357468, 18357469].
- dextrin is consumed under control of AMY1A, AMY1B, AMY1C, AMY2A, AMY2B.
- dehydroepiandrosterone is consumed under control of HSD3B1 [PMID 2243100, 2770297, 9536209, 15261307, 16054388].
- alpha-L-Fuc-(1->2)-beta-D-Gal-(1->4)-beta-D-GlcNAc-(1->3)-beta-D-Gal-(1->4)-beta-D-Glc-(1->1')-Cer is consumed under control of ABO [PMID 2121736, 11421346, 12198488]; FUT4, FUT5; FUT9 [PMID 10386598].
- trans-hex-2-enoyl-CoA is consumed under control of ACADL, ACADM, ACADS, ACADSB, ACOX3, MECR; ECHS1 [PMID 20195903, 20490924].
- Each of 2-hexaprenyl-6-methoxy-3-methyl-1,4-benzoquinone, 2-Polyprenyl-3-methyl-6-methoxy-1,4-benzoquinone is consumed under control of COQ5, COQ7.
- alpha-L-Fuc-(1->2)-beta-D-Gal-(1->3)-beta-D-GlcNAc-(1->3)-beta-D-Gal-(1->4)-beta-D-Glc-(1->1')-Cer is consumed under control of ABO, FUT3, FUT5.
- zinc protoporphyrin is consumed under control of ALG11.
- serotonin is consumed under control of AANAT.
- pyridoxine 5'-phosphate is consumed under control of PNPO [PMID 15182361].
- 1D-myo-inositol 3,4-bisphosphate is consumed under control of INPP1; INPP4B [PMID 2906139, 7608176, 9295334].
- dGDP is consumed under control of NME5, RRM1.
- (R)-adrenaline is consumed under control of COMT [PMID 10064789, 11160877].
- (E)-hexadec-2-enoyl-CoA is consumed under control of ACADL, ACADM, ACADVL, ACOX3, ECHS1.
- calciol is consumed under control of CYP2R1 [PMID 8201479, 12867411, 15128933, 15465040].
- Each of trans-3-chloroprop-2-en-1-ol, cis-3-chloroprop-2-en-1-ol is consumed under control of ADH5.
- 2'-deoxyinosine is consumed under control of ADA.
- iron(2+) is consumed under control of FECH [PMID 3327432, 8276824, 11175906].
- alpha-D-glucose 1-phosphate is consumed under control of GALT, PGM1, PGM2.
- D-glyceraldehyde 3-phosphate is consumed under control of ALDOC, GAPDH, TALDO1, TKTL2.
- L-ascorbic acid is consumed under control of DBH.
- 24-methylidenelophenol is consumed under control of EBP.
- tRNA(Glu) is consumed under control of EARS2.
- 3-(indol-3-yl)pyruvic acid is consumed under control of IL4I1.
- 4alpha-methyl-5alpha-ergosta-8,14,24(28)-trien-3beta-ol is consumed under control of CYP51A1, TM7SF2.
- 5beta-pregnane-3,20-dione is consumed under control of AKR1D1.
- Each of ethylene glycol, (5Z,8Z,11Z)-14,15-dihydroxyicosatrienoic acid, (5Z,8Z,14Z)-11,12-dihydroxyicosatrienoic acid, (5Z,11Z,14Z)-8,9-dihydroxyicosatrienoic acid, 5,6-DHET is consumed under control of EPHX2.
- oxaloacetic acid is consumed under control of AGXT, GOT2, LDHAL6A, MDH1, ME2, ME3, PC, PCK2.
- Each of benzoic acid, ecgonine methyl ester is consumed under control of CES2, CES5A.
- formic acid is consumed under control of ATIC, CYP51A1, MTHFD1, MTHFD1L, PDHB.
- 4-hydroxybenzoic acid is consumed under control of COQ2 [PMID 15153069].
- citric acid is consumed under control of ACO1 [PMID 1946430, 8041788, 16407072, 25550467]; ACO2.
- butyric acid is consumed under control of ACSM5.
- (S)-malic acid is consumed under control of LDHAL6A, MDH1, ME1, ME2, ME3.
- 3-hydroxypyruvic acid is consumed under control of AGXT, GRHPR, HYI.
- isocitric acid is consumed under control of ACO1, ACO2, IDH1, IDH2, IDH3A, IDH3B, IDH3G.
- 1-alkyl-sn-glycero-3-phosphocholine is consumed under control of JMJD7-PLA2G4B, LPCAT2, LPCAT4, PAFAH2, PLA2G10, PLA2G12A, PLA2G12B, PLA2G1B, PLA2G2A, PLA2G2C, PLA2G2D, PLA2G2E, PLA2G2F, PLA2G3, PLA2G4A, PLA2G4B, PLA2G4E, PLA2G5, PLA2G6, PLB1.
- 2-oxoglutaric acid is consumed under control of AASS, ABAT, AGXT, BCAT2, DLD, DLST, GLUD2, GOT1, GOT2, IDH1, IDH2, IDH3A, IDH3B, IDH3G, IL4I1, KYAT1, OAT, OGDH, OGDHL, P4HA1, P4HA2, P4HA3, PSAT1, TAT.
- 4-hydroxyphenyl acetate is consumed under control of PON1.
- Each of C26-CoA, N-acylphytosphingosine, phytosphingosine is consumed under control of ASAH1, CERS1.
- N-acylsphinganine is consumed under control of DEGS1 [PMID 8449895, 9188692, 10722759, 10880336, 11937514].
- 5-acetamido-6-formamido-3-methyluracil is consumed under control of NAT1, NAT2.
- CMP-2-aminoethylphosphonate is consumed under control of CEPT1, CHPT1, PCYT2, SELENOI.
- pyruvic acid is consumed under control of ABAT, AGXT, BCAT2, LDHAL6A, ME1, ME2, ME3, NME1, NME1-NME2, NME2, NME3, NME4, NME5, NME6, NME7, PC, PDHB, PKLR, PKM, TAT.
- N(4)-\{N-acetyl-beta-D-glucosaminyl-(1->2)-alpha-D-mannosyl-(1->3)-[N-acetyl-beta-D-glucosaminyl-(1->2)-alpha-D-mannosyl-(1->6)]-beta-D-mannosyl-(1->4)-N-acetyl-beta-D-glucosaminyl-(1->4)-[alpha-L-fucosyl-(1->6)]-N-acetyl-beta-D-glucosaminyl\}-L-asparagine is consumed under control of B4GALT3, FUT8.
- 4-methylthio-2-oxobutanoic acid is consumed under control of TAT.
- alpha-amino acid is consumed under control of CTH, GGT5, HAL.
- (3S)-3-Hydroxyadipyl-CoA is consumed under control of ECHS1, EHHADH, HADH, HSD17B10, TUBA8.
- 11,12,15-THETA is consumed under control of CYP2J2.
- Each of 11,14,15-trihydroxy-(5Z,8Z,12E)-icosatrienoic acid, 11H-14,15-EETA is consumed under control of CYP2B6, CYP2C18, CYP2C19, CYP2C8, CYP2C9, CYP2J2, CYP4A22.
- 12(R)-HPETE is consumed under control of ALOX12B.
- Each of 14,15-EET, 5,6-EET, 8,9-EET is consumed under control of CYP2B6, CYP2C18, CYP2C19, CYP2C8, CYP2C9, CYP2J2; EPHX2 [PMID 12468260, 15096040].